TLR5: innate immunity interactions
Curated in InnateDB. Organism: Homo sapiens.

- Complex of 3 interactors (physical association). anti tag coimmunoprecipitation, epithelial cell, colonocyte, PMID 16644730
- IRAK1 physically interacts with TLR5 (physical interaction). coimmunoprecipitation, monocyte, peripheral blood, PMID 11953430
- IRAK4 physically interacts with TLR5 (physical interaction). anti tag coimmunoprecipitation, epithelial cell, kidney, PMID 17138965
- MYD88 interacts with TLR5 (physical association). anti tag coimmunoprecipitation, PMID 17583698; anti tag coimmunoprecipitation, epithelial cell, colon, PMID 20855887
- MYD88 physically interacts with TLR5 (physical interaction). anti tag coimmunoprecipitation, epithelial cell, colon, PMID 16644730; two hybrid, PMID 16482509; two hybrid, PMID 15107846
- PRKD1 interacts with TLR5 (physical association). anti tag coimmunoprecipitation, epithelial cell, embryonic kidney cell line, PMID 17442957
- TICAM1 interacts with TLR5 (physical association). anti tag coimmunoprecipitation, epithelial cell, colon, PMID 20855887
- TLR4 physically interacts with TLR5 (physical interaction). anti tag coimmunoprecipitation, fibroblast, kidney, PMID 12794153
- TP53 interacts with TLR5 (transcriptional regulation; TLR5 dna). chromatin immunoprecipitation assay, T cell, peripheral blood, PMID 21483755